Reaction: ATP + 2-amino-6-(hydroxymethyl)-7,8-dihydropteridin-4-ol = (2-amino-4-hydroxy-7,8-dihydropteridin-6-yl)methyl-trihydrogen-diphosphate + AMP
Not balanced or not checked.
Compounds:
- ATP (MNXM3; chebi:30616), C10H12N5O13P3, charge -4, SMILES NC1=NC=NC2=C1N=CN2[C@@H]1O[C@H](COP(=O)([O-])OP(=O)([O-])OP(=O)([O-])[O-])[C@@H](O)[C@H]1O
- 2-amino-6-(hydroxymethyl)-7,8-dihydropteridin-4-ol (MNXM8053; seedM:cpd16763)
- (2-amino-4-hydroxy-7,8-dihydropteridin-6-yl)methyl-trihydrogen-diphosphate (MNXM727070; seedM:cpd16760)
- AMP (MNXM728294; chebi:456215), C10H12N5O7P, charge -2, SMILES NC1=NC=NC2=C1N=CN2[C@@H]1O[C@H](COP(=O)([O-])[O-])[C@@H](O)[C@H]1O

The same reaction in each source database:
- ModelSEED: ATP + 2-amino-6-(hydroxymethyl)-7,8-dihydropteridin-4-ol = AMP + (2-amino-4-hydroxy-7,8-dihydropteridin-6-yl)methyl-trihydrogen-diphosphate

Names: 2-amino-4-hydroxy-6-hydroxymethyldihydropteridine pyrophosphokinase; FOL1_2

Source identifiers: ModelSEED rxn12953
MetaNetX MNXR142505
